Compound: 2,3,2'3'-Tetrakis(3-hydroxytetradecanoyl)-D-glucosaminyl-1,6-beta-D-glucosamine 1,4'-bisphosphate
KEGG compound C04919
Also called: 2,3,2'3'-Tetrakis(beta-hydroxymyristoyl)-D-glucosaminyl-1,6-beta-D-glucosamine 1,4'-bisphosphate; Lipid A disaccharide bisphosphate; Lipid IV(A); Lipid IVA; 2-Deoxy-2-{[(3R)-3-hydroxytetradecanoyl]amino}-3-O-[(3R)-3-hydroxytetradecanoyl]-4-O-phospho-beta-D-glucopyranosyl-(1->6)-2-deoxy-3-O-[(3R)-3-hydroxytetradecanoyl]-2-{[(3R)-3-hydroxytetradecanoyl]amino}-1-O-phospho-alpha-D-glucopyranose

## Properties
Formula: C68H130N2O23P2
Exact mass: 1404.8540
Mol weight: 1405.71

## Reactions
ATP + Lipid A disaccharide <=> ADP + 2,3,2'3'-Tetrakis(3-hydroxytetradecanoyl)-D-glucosaminyl-1,6-beta-D-glucosamine 1,4'-bisphosphate (R04657, EC 2.7.1.130)
2,3,2'3'-Tetrakis(3-hydroxytetradecanoyl)-D-glucosaminyl-1,6-beta-D-glucosamine 1,4'-bisphosphate + CMP-3-deoxy-D-manno-octulosonate <=> 3-Deoxy-D-manno-octulosonyl-lipid IV(A) + CMP (R04658, EC 2.4.99.12)
Undecaprenyl phosphate alpha-L-Ara4N + 2,3,2'3'-Tetrakis(3-hydroxytetradecanoyl)-D-glucosaminyl-1,6-beta-D-glucosamine 1,4'-bisphosphate <=> Lipid IIA + di-trans,poly-cis-Undecaprenyl phosphate (R09773, EC 2.4.2.43)
Palmitoylphosphatidylcholine + 2,3,2'3'-Tetrakis(3-hydroxytetradecanoyl)-D-glucosaminyl-1,6-beta-D-glucosamine 1,4'-bisphosphate <=> 2-Acyl-sn-glycero-3-phosphocholine + Lipid IVB (R12187, EC 2.3.1.251)
2,3,2'3'-Tetrakis(3-hydroxytetradecanoyl)-D-glucosaminyl-1,6-beta-D-glucosamine 1,4'-bisphosphate + H2O <=> Deacyl-lipid IVA + (R)-3-Hydroxymyristic acid (R12199, EC 3.1.1.-)

## Pathways
Lipopolysaccharide biosynthesis (map00540)
Metabolic pathways (map01100)

## Modules
KDO2-lipid A biosynthesis, Raetz pathway, LpxL-LpxM type (M00060)

## Classification
Lipids > SL  Saccharolipids > SL01 Acylaminosugars > SL0104 Tetraacylaminosugars

## Cross-references
PubChem: 7466
LIPIDMAPS: LMSL01040001
NIKKAJI: J2.754.274C
